2-trans,6-trans,10-trans-geranylgeranyl diphosphate(3-) (Homo sapiens): relations recorded in HumanCyc
Pathway Commons derived these pairs by rule from the database's reactions. Any PMIDs belong to those reactions, and may not test the pair.

2-trans,6-trans,10-trans-geranylgeranyl diphosphate(3-) is used to produce (1R,2R,3R)-prephytoene diphosphate(3-); 15-cis-phytoene.